Gdnf (MGI:MGI:107430)
Organism: Mus musculus
Type: Gene Ontology causal activity model

Annotated activities:
- Gdnf acts causally upstream of or within neural crest cell migration [sequence orthology: GO_REF:0000008]
- Gdnf acts causally upstream of or within positive regulation of cell population proliferation [sequence orthology: PMID 22897442]
- Gdnf acts causally upstream of or within ureteric bud development [direct assay: PMID 15905075]
- Gdnf acts causally upstream of or within negative regulation of neuron apoptotic process [mutant phenotype: PMID 15582775]
- Gdnf acts causally upstream of or within neuron projection development [sequence orthology: GO_REF:0000008]
- Gdnf acts causally upstream of or within peripheral nervous system development (results in development of gut) [mutant phenotype: PMID 11774071]
- Gdnf acts causally upstream of or within metanephros development (results in development of metanephros) [mutant phenotype: PMID 17537792]
- Gdnf acts causally upstream of or within peristalsis (occurs in gut) [mutant phenotype: PMID 11774071]
- Gdnf acts causally upstream of or within regulation of gene expression [sequence orthology: PMID 22897442]
- Gdnf acts causally upstream of or within postsynaptic membrane organization (occurs in muscle cell) [direct assay: PMID 15381279]
- Gdnf acts causally upstream of or within ureteric bud development (results in development of ureteric bud) [genetic interaction: PMID 15691764]
- Gdnf acts causally upstream of or within positive regulation of cell differentiation [sequence orthology: PMID 22897442]
- Gdnf acts causally upstream of or within organ induction [genetic interaction: PMID 15691764]
- Gdnf acts causally upstream of or within regulation of morphogenesis of a branching structure [direct assay: PMID 13678594]
- Gdnf acts causally upstream of or within peripheral nervous system development [mutant phenotype: PMID 15582775]
- Gdnf acts causally upstream of or within branching involved in ureteric bud morphogenesis [direct assay: PMID 21281623]
- Gdnf acts causally upstream of or within metanephros development (results in development of ureteric bud) [genetic interaction: PMID 15130495]
- Gdnf acts causally upstream of or within nervous system development [mutant phenotype: PMID 8657308]
- Gdnf acts causally upstream of or within transforming growth factor beta receptor signaling pathway [author statement supported by traceable reference: PMID 10331972]
- Gdnf acts causally upstream of or within cell surface receptor protein tyrosine kinase signaling pathway [author statement supported by traceable reference: PMID 11731455]
- Gdnf has transforming growth factor beta receptor binding [author statement supported by traceable reference: PMID 10331972]